Pathway figure: Cif inhibits host cell cycle progression
Paper: Cycle Inhibiting Factors (Cifs): Cyclomodulins That Usurp the Ubiquitin-Dependent Degradation Pathway of Host Cells. Frédéric Taieb, et al. Toxins (Basel). 2011 Apr;3(4):356-368. PMC3202828, F3

Caption: Cif inhibits host cell cycle progression. Cif induces the accumulation of p21 and p27 that inhibits CDK1-CyclinB and CDK2-CyclinA/E. Since these complexes are responsible for G2/M and G1/S transitions, Cif provokes an accumulation of cells arrested in G1 and G2 phases of the cell cycle.
